PDR15 (SGD:S000002814)
GO-CAM causal activity model. Organism: Saccharomyces cerevisiae S288C.

Annotated activities:
- PDR15 has ATPase-coupled transmembrane transporter activity [sequence similarity: PMID 9020838]
- PDR15 acts in response to xenobiotic stimulus [mutant phenotype: PMID 17881724]
Other statements:
- PDR15 (located in cell periphery) [high throughput direct assay: PMID 26928762]